Toyomycin (cpd09465) in ModelSEED biochemistry

formula C57H82O26, charge 0, mass 1182.0; SMILES CO[C@@H]1[C@H](O)C[C@@H](O[C@@H]2C[C@H](Oc3cc4cc5c(c(O)c4c(O)c3C)C(=O)[C@@H](O[C@H]3C[C@@H](O[C@H]4C[C@@H](O[C@H]6C[C@](C)(O)[C@@H](OC(C)=O)[C@H](C)O6)[C@H](O)[C@@H](C)O4)[C@H](O)[C@@H](C)O3)[C@H]([C@H](OC)C(=O)[C@@H](O)[C@@H](C)O)C5)O[C@H](C)[C@@H]2OC(C)=O)O[C@@H]1C; InChIKey ZYVSOIYQKUDENJ-WKSBCEQHSA-N

Synonyms: Aburamycin B; Chromomycin A3; chromomycin A3

KEGG C13569; MetaCyc CPD-14362

Formed in:
- H2O [inside] + ATP [inside] + Toyomycin [inside] => ADP [inside] + Phosphate [inside] + H+ [inside] + Toyomycin [outside] (rxn18844, EC 3.6.3.44)